Drug group: Ranolazine
KEGG drug group DG00247

[Class]
  Metabolizing enzyme substrate
  DG01633  CYP3A/CYP3A4 substrate
  Metabolizing enzyme inhibitor
  DG01645  CYP2D6 inhibitor
  Transporter substrate
  DG01665  ABCB1 substrate

[Members]
  D05700  Ranolazine (USAN/INN)  <US>
  D05701  Ranolazine hydrochloride (USAN)

[Comment]
  ATC code: C01EB18
